HDC (Homo sapiens): relations recorded in Comparative Toxicogenomics Database
This database curates links between chemicals and genes. Its gene-to-gene pairs are inferred by rule, often only because both genes are linked to the same chemical, so the cited papers may not show a direct effect.

HDC catalyses a step that follows the step catalysed by ABL1 [PMID 11834241, 16849647]; BCR [PMID 11834241, 16849647]; HRH2 [PMID 11834241].
HDC has its expression controlled by ABL1; BCR; NOG [PMID 27188386].
HDC has its state changed by CYP2B6 [PMID 20709133, 22281205, 35151785]; CYP3A4 [PMID 20709133, 35151785]; PDXK [PMID 18346762, 35151785].
HDC is affected by Atractylone [PMID 27553716]; CGP 52608 [PMID 28238834]; Calcimycin [PMID 17191106, 27553716]; Glyphosate; L-Histidine methyl ester; L-histidine; LY294002 [PMID 16849647]; Mipafox; Soman; VX nerve agent; all-trans-retinoic acid [PMID 15894607, 33167477]; aristolochic acid A [PMID 33212167]; benzo[a]pyrene [PMID 27901495]; chlorpyrifos; dexamethasone [PMID 27553716]; diazinon; diisopropyl fluorophosphate; dorsomorphin [PMID 27188386]; imatinib methanesulfonate [PMID 16849647]; malathion; nickel atom [PMID 19839048, 23195993, 24768652, 25583101]; nilotinib [PMID 16849647]; paraoxon; perfluorooctanoic acid [PMID 23978341]; phorbol 13-acetate 12-myristate [PMID 10428506, 27553716].
HDC is affected by pyridoxal 5'-phosphate; quercetin [PMID 17191019, 17191106]; sarin; sodium arsenite [PMID 29301061]; tebuconazole [PMID 30458266]; troglitazone [PMID 11834241]; valproic acid [PMID 23179753, 29154799]; vorinostat [PMID 26272509, 27188386].
HDC is in a complex with RORA.